Wnt

Organism: Homo sapiens
Source: NetPath / Institute of Bioinformatics

Steps (the source gives no order; links and order are inferred where one step's product is used by another):

(1) Transport
Inputs: CTNNB1 [cytoplasm]
Outputs: CTNNB1 [Nucleus]
PMID: 15615777, 15871688, 16799642, 16621789, 19034970, 15342948, 15067127, 15721290, 19109969, 17717053
Leads to: step 2

(2) Transport
Inputs: CTNNB1 [Nucleus]
Outputs: CTNNB1 [plasma membrane]
PMID: 20103596
Leads to: step 3

(3) Transport
Inputs: CTNNB1 [plasma membrane]
Outputs: CTNNB1 [Nucleus]
PMID: 17156404
Leads to: step 2

(4) Binding
Participants: WNT3A, FZD1
Compartment: extracellular region
PMID: 14739301, 10557084

(5) Binding
Participants: FZD9, WNT7A
Compartment: extracellular region
PMID: 15705594

(6) Binding
Participants: TCF4, BCL9:CTNNB1
Compartment: Nucleus
Where:
  BCL9:CTNNB1 = complex of BCL9, CTNNB1
PMID: 11955446

(7) Binding
Participants: CDH2, LRP6
Compartment: plasma membrane
PMID: 19075000

(8) Binding
Participants: PRKCA, DVL2
Compartment: plasma membrane
PMID: 12958364

(9) Binding
Participants: APC:AXIN1, GSK3B
Compartment: cytoplasm
Where:
  APC:AXIN1 = complex of APC, AXIN1
PMID: 10228155

(10) Binding
Participants: WNT5B, ROR2
Compartment: extracellular region
PMID: 19486338, 15388793

(11) Binding
Participants: DVL2, AXIN1
Compartment: cytoplasm
PMID: 10329628

(12) Binding
Participants: RSPO2, WNT1
Compartment: extracellular region
PMID: 17976036

(13) Binding
Participants: GSK3B, AXIN1:CTNNB1
Compartment: cytoplasm
Where:
  AXIN1:CTNNB1 = complex of AXIN1, CTNNB1
PMID: 9501208

(14) Binding
Participants: ROR2, WNT5A
Compartment: extracellular region
PMID: 18762249, 18287027, 15388793, 12839624

(15) Binding
Participants: FZD8, WNT5B
Compartment: extracellular region
PMID: 20093360

(16) Binding
Participants: RSPO1 (08288), WNT1
Compartment: extracellular region
PMID: 17976036

(17) Binding
Participants: WNT7B, FZD10
Compartment: extracellular region
PMID: 15923619

(18) Binding
Participants: DVL2, DIXDC1
Compartment: cytoplasm
PMID: 15262978

(19) Binding
Participants: RYK, WNT3A
Compartment: plasma membrane
PMID: 15454084

(20) Binding
Participants: AXIN1:GSK3B, AKT1
Compartment: cytoplasm
Where:
  AXIN1:GSK3B = complex of AXIN1, GSK3B
PMID: 11278246

(21) Binding
Participants: WNT3, FZD7
Compartment: extracellular region
PMID: 18313787

(22) Binding
Participants: GSK3B, AXIN2
Compartment: cytoplasm
PMID: 9554852

(23) Binding
Participants: APC, AXIN1
Compartment: cytoplasm
PMID: 10228155

(24) Binding
Participants: WNT5A, FZD2
Compartment: extracellular region
PMID: 19910923

(25) Binding
Participants: ARRB2, DVL2
Compartment: cytoplasm
PMID: 12958364

(26) Binding
Participants: WNT7A, FZD7
Compartment: extracellular region
PMID: 19497282

(27) Binding
Participants: CSNK1E, DVL1
Compartment: cytoplasm
PMID: 14966280

(28) Binding
Participants: AXIN2, CTNNB1
Compartment: cytoplasm
PMID: 9554852

(29) Binding
Participants: WNT7A, ROR2
Compartment: extracellular region
PMID: 15388793

(30) Binding
Participants: ROR2, FZD5
Compartment: extracellular region
PMID: 12839624

(31) Binding
Participants: ROR2
Compartment: plasma membrane
PMID: 18615587

(32) Binding
Participants: WNT3A, FZD2
Compartment: extracellular region
PMID: 19910923

(33) Binding
Participants: WNT3A:FZD8, LRP6
Compartment: extracellular region
Where:
  WNT3A:FZD8 = complex of WNT3A, FZD8
PMID: 20093360

(34) Binding
Participants: WNT2, FZD1
Compartment: extracellular region
PMID: 10557084

(35) Binding
Participants: WNT4, SFRP2
Compartment: plasma membrane
PMID: 9853965

(36) Binding
Participants: ROR1, WNT3
Compartment: extracellular region
PMID: 15388793

(37) Binding
Participants: ROR2, WNT6
Compartment: extracellular region
PMID: 15388793

(38) Binding
Participants: FZD4, DVL2
Compartment: cytoplasm
PMID: 12958364

(39) Binding
Participants: AXIN1, GSK3B
Compartment: cytoplasm
PMID: 9501208

(40) Binding
Participants: GSK3B, FRAT2
Compartment: cytoplasm
PMID: 15073180

(41) Binding
Participants: WNT5A, GPC3
PMID: 14610063

(42) Binding
Participants: PPP2CA, AXIN1
Compartment: cytoplasm
PMID: 9920888, 10644691

(43) Transport
Inputs: DVL2 [cytoplasm]
Outputs: DVL2 [plasma membrane]
PMID: 15720724

(44) Binding
Participants: WNT1, KL
Compartment: extracellular region
PMID: 17690294

(45) Binding
Participants: WNT3A, FZD8
Compartment: extracellular region
PMID: 20093360

(46) Binding
Participants: ILK, APC:GSK3B
Compartment: cytoplasm
Where:
  APC:GSK3B = complex of APC, GSK3B
PMID: 16799642

(47) Binding
Participants: FZD9, WNT2
Compartment: extracellular region
PMID: 19038973

(48) Binding
Participants: AXIN1, DIXDC1
Compartment: cytoplasm
PMID: 15262978

(49) Binding
Participants: CTNNB1, SOX1
Compartment: cytoplasm
PMID: 15110721

(50) Binding
Participants: AXIN1, DAB2
Compartment: cytoplasm
PMID: 12805222

(51) Binding
Participants: WNT3A, FZD4
Compartment: extracellular region
PMID: 19020754

(52) Binding
Participants: RSPO1 (08288), LRP6
Compartment: extracellular region
PMID: 17400545, 17976036

(53) Binding
Participants: WNT5A, KL
Compartment: extracellular region
PMID: 17690294

(54) Binding
Participants: FRAT1, LRP5
Compartment: cytoplasm
PMID: 15699046

(55) Binding
Participants: RSPO3, FZD8
Compartment: extracellular region
PMID: 17976036

(56) Binding
Participants: CTNNB1, TCF4
Compartment: Nucleus
PMID: 9488439

(57) Binding
Participants: DKK1:WNT3A:MESDC2, LRP6
Compartment: cytoplasm
Where:
  DKK1:WNT3A:MESDC2 = complex of DKK1, WNT3A, MESDC2
PMID: 19339249

(58) Binding
Participants: AXIN2, APC
Compartment: cytoplasm
PMID: 9554852

(59) Binding
Participants: RYK, WNT1
Compartment: plasma membrane
PMID: 15454084

(60) Binding
Participants: FZD4, ARRB2
Compartment: cytoplasm
PMID: 12958364

(61) Binding
Participants: WNT3A, SFRP2
Compartment: extracellular region
PMID: 17462603, 19109969

(62) Binding
Participants: RSPO1 (08288), FZD8
Compartment: extracellular region
PMID: 17976036

(63) Binding
Participants: WNT3, KL
Compartment: extracellular region
PMID: 17690294

(64) Binding
Participants: FZD3, WNT2
Compartment: extracellular region
PMID: 19038973

(65) Binding
Participants: JUP, CTNNB1:CDH2
Compartment: cytoplasm
Where:
  CTNNB1:CDH2 = complex of CTNNB1, CDH2
PMID: 8120095

(66) Binding
Participants: ARRB1, DVL2
Compartment: cytoplasm
PMID: 11742073

(67) Transport
Inputs: MAP3K7 [cytoplasm]
Outputs: MAP3K7 [Nucleus]
PMID: 15082531

(68) Binding
Participants: BCL9, CTNNB1
Compartment: Nucleus
PMID: 15371335, 11955446

(69) Binding
Participants: WNT4, WIF1
Compartment: extracellular region
PMID: 15555925

(70) Binding
Participants: FZD10, WNT7A
Compartment: extracellular region
PMID: 18567805

(71) Binding
Participants: APC, CHRNA7
PMID: 17507554

(72) Transport
Inputs: MAPK1 [cytoplasm]
Outputs: MAPK1 [Nucleus]
PMID: 15615777, 16251184

(73) Binding
Participants: WNT1:WNT2, SFRP1
Compartment: extracellular region
Where:
  WNT1:WNT2 = complex of WNT1, WNT2
PMID: 10347172

(74) Binding
Participants: SETDB1:CHD7:NLK, PPARG
Where:
  SETDB1:CHD7:NLK = complex of SETDB1, CHD7, NLK
PMID: 17952062

(75) Binding
Participants: WNT7A:WNT11:WNT3A:WNT4:WNT5A:WNT9A, WIF1
Compartment: extracellular region
Where:
  WNT7A:WNT11:WNT3A:WNT4:WNT5A:WNT9A = complex of WNT7A, WNT11, WNT3A, WNT4, WNT5A, WNT9A, WNT5B
PMID: 19755491

(76) Binding
Participants: WNT5A, FRZB
Compartment: extracellular region
PMID: 9326585

(77) Binding
Participants: CTNNB1, CDK6
Compartment: cytoplasm
PMID: 17208333

(78) Binding
Participants: DIXDC1, AXIN1:MAP3K4
Compartment: cytoplasm
Where:
  AXIN1:MAP3K4 = complex of AXIN1, MAP3K4
PMID: 15262978

(79) Binding
Participants: WNT1, LRP6
Compartment: extracellular region
PMID: 11029007, 11448771

(80) Binding
Participants: WNT5A, FZD3
Compartment: extracellular region
PMID: 17804197

(81) Binding
Participants: WNT1, FZD8:RYK
Compartment: extracellular region
Where:
  FZD8:RYK = complex of FZD8, RYK
PMID: 15454084

(82) Binding
Participants: WNT2, ROR2
Compartment: extracellular region
PMID: 15388793

(83) Binding
Participants: WNT3A, SFRP1
Compartment: extracellular region
PMID: 17462603

(84) Binding
Participants: WNT5A, SFRP1
Compartment: extracellular region
PMID: 17462603, 19300477

(85) Binding
Participants: WNT3A, LRP6
Compartment: plasma membrane
PMID: 20093360, 19910923, 12897152, 15459103

(86) Binding
Participants: CCND1, CTNNB1
Compartment: cytoplasm
PMID: 17208333

(87) Binding
Participants: DKK1, LRP6
Compartment: extracellular region
PMID: 20093360, 11448771

(88) Binding
Participants: DVL1, AXIN1
Compartment: cytoplasm
PMID: 11113207, 10428961, 11278246

(89) Binding
Participants: AXIN1, LRP6
Compartment: cytoplasm
PMID: 12897152

(90) Binding
Participants: RSPO3, WNT1
Compartment: extracellular region
PMID: 17976036

(91) Binding
Participants: NLK, TCF4
Compartment: Nucleus
PMID: 12556497

(92) Binding
Participants: WNT1, FZD1
Compartment: extracellular region
PMID: 10557084

(93) Binding
Participants: WNT4, FZD6
Compartment: extracellular region
PMID: 15265686

(94) Binding
Participants: FRAT1, GSK3B:DVL1:AXIN1
Compartment: cytoplasm
Where:
  GSK3B:DVL1:AXIN1 = complex of GSK3B, DVL1, AXIN1
PMID: 10428961

(95) Binding
Participants: RHOA, DVL2
Compartment: cytoplasm
PMID: 12533515

(96) Binding
Participants: FRAT1, DVL1
Compartment: cytoplasm
PMID: 10428961

(97) Binding
Participants: SFRP1, FZD6
Compartment: extracellular region
PMID: 10347172

(98) Binding
Participants: WNT5A, SFRP2
Compartment: extracellular region
PMID: 17462603

(99) Binding
Participants: CTNNB1, NLK:LEF1
Compartment: Nucleus
Where:
  NLK:LEF1 = complex of NLK, LEF1
PMID: 12556497

(100) Binding
Participants: LRP6, WNT5A
Compartment: extracellular region
PMID: 19056682

(101) Binding
Participants: RAC1, DVL2:DIXDC1
Compartment: cytoplasm
Where:
  DVL2:DIXDC1 = complex of DVL2, DIXDC1
PMID: 15262978

(102) Binding
Participants: ROR2, WNT3A
Compartment: extracellular region
PMID: 15388793

(103) Transport
Inputs: ROR2 [cytoplasm]
Outputs: ROR2 [Nucleus]
PMID: 19802008

(104) Binding
Participants: CTNNB1, CDH2
Compartment: cytoplasm
PMID: 8120095

(105) Binding
Participants: NFATC2, CSNK1A1
Compartment: cytoplasm
PMID: 16880514

(106) Binding
Participants: FRZB, WNT3A
Compartment: extracellular region
PMID: 17462603

(107) Binding
Participants: FZD1, LRP1
Compartment: plasma membrane
PMID: 14739301

(108) Binding
Participants: LRP6
Compartment: plasma membrane
PMID: 12897152

(109) Binding
Participants: ROR2, FZD2
Compartment: extracellular region
PMID: 12839624

(110) Binding
Participants: FZD10:FZD5, WNT7A
Compartment: extracellular region
Where:
  FZD10:FZD5 = complex of FZD10, FZD5
PMID: 18567805

(111) Binding
Participants: DVL3, AXIN1
Compartment: cytoplasm
PMID: 12805222

(112) Binding
Participants: RSPO3, LRP6
Compartment: extracellular region
PMID: 17976036

(113) Binding
Participants: AXIN1, MAP3K1
Compartment: cytoplasm
PMID: 15262978

(114) Binding
Participants: FZD1, WNT7B
Compartment: extracellular region
PMID: 15923619

(115) Binding
Participants: DVL1, SMAD1
Compartment: cytoplasm
PMID: 16621789

(116) Binding
Participants: RAC1, DVL2
Compartment: cytoplasm
PMID: 12533515

(117) Binding
Participants: LRP6, FZD8
Compartment: extracellular region
PMID: 11029007, 11448771

(118) Binding
Participants: DVL1, RAC1
Compartment: cytoplasm
PMID: 12533515

(119) Binding
Participants: SFRP1, WNT4
Compartment: extracellular region
PMID: 11287180

(120) Binding
Participants: WNT1, FZD8
Compartment: extracellular region
PMID: 15454084

(121) Binding
Participants: APC:AXIN1:GSK3B, BTRC
Compartment: cytoplasm
Where:
  APC:AXIN1:GSK3B = complex of APC, AXIN1, GSK3B
PMID: 10228155

(122) Binding
Participants: AXIN1, CTNNB1
Compartment: cytoplasm
PMID: 9501208

(123) Binding
Participants: DVL1
Compartment: cytoplasm
PMID: 10330181

(124) Binding
Participants: CTNNB1, PIN1
Compartment: cytoplasm
PMID: 11533658

(125) Binding
Participants: WNT7B, FZD4
Compartment: extracellular region
PMID: 15923619

(126) Binding
Participants: CTNNB1, TCF3
Compartment: Nucleus
PMID: 9488439

(127) Binding
Participants: DVL3, DAB2
Compartment: cytoplasm
PMID: 12805222

(128) Binding
Participants: GCKR, DVL1:ARHGEF4:GSK3B:AKT1
Compartment: cytoplasm
Where:
  DVL1:ARHGEF4:GSK3B:AKT1 = complex of DVL1, ARHGEF4, GSK3B, AKT1
PMID: 16914735

(129) Binding
Participants: WNT3A, FZD5
Compartment: extracellular region
PMID: 17117926

(130) Binding
Participants: WNT1, SFRP1
Compartment: extracellular region
PMID: 10523516

(131) Binding
Participants: APC, CTNNB1
Compartment: cytoplasm
PMID: 8628279

(132) Binding
Participants: NLK, LEF1
Compartment: Nucleus
PMID: 12556497

(133) Binding
Participants: PPP1CA, PPP1R1B
PMID: 19651774

(134) Binding
Participants: WNT5A, ROR1
Compartment: extracellular region
PMID: 18287027

(135) Binding
Participants: APC:CTNNB1, GSK3B
Compartment: cytoplasm
Where:
  APC:CTNNB1 = complex of APC, CTNNB1
PMID: 8638126

(136) Binding
Participants: RHOA, DAAM1
Compartment: cytoplasm
PMID: 11779461

(137) Binding
Participants: FZD8, LRP5
Compartment: extracellular region
PMID: 11448771

(138) Binding
Participants: DKK1, LRP5
Compartment: extracellular region
PMID: 11448771

(139) Binding
Participants: DVL2, PRKCG
Compartment: plasma membrane
PMID: 12958364

(140) Binding
Participants: LRP5, AXIN1:CDH2
Compartment: plasma membrane
Where:
  AXIN1:CDH2 = complex of AXIN1, CDH2
PMID: 19075000

(141) Binding
Participants: APC:CTNNB1, JUP
Compartment: cytoplasm
PMID: 8628279

(142) Binding
Participants: MAP2K4, DIXDC1
Compartment: cytoplasm
PMID: 15262978

(143) Binding
Participants: DVL1, ARRB1
Compartment: cytoplasm
PMID: 11742073

(144) Binding
Participants: WNT1, ROR2
Compartment: extracellular region
PMID: 18762249, 15388793

(145) Binding
Participants: AXIN1:CTNNB1, BTRC
Compartment: cytoplasm
PMID: 10228155

(146) Binding
Participants: DVL3:AXIN1, DAB2
Compartment: cytoplasm
Where:
  DVL3:AXIN1 = complex of DVL3, AXIN1
PMID: 12805222

(147) Binding
Participants: FZD8, WNT5A
Compartment: extracellular region
PMID: 20093360

(148) Binding
Participants: CDH1, CTNNB1
Compartment: cytoplasm
PMID: 19244247, 10085258

(149) Binding
Participants: LRP5, WNT1
Compartment: plasma membrane
PMID: 11336703

(150) Binding
Participants: DVL1, PIP5K1B:PI4K2A
Where:
  PIP5K1B:PI4K2A = complex of PIP5K1B, PI4K2A
PMID: 19561074

(151) Binding
Participants: SFRP4, WNT7A
Compartment: extracellular region
PMID: 18567805

(152) Binding
Participants: CTNNB1:CSNK1A1, AXIN1
Compartment: cytoplasm
Where:
  CTNNB1:CSNK1A1 = complex of CTNNB1, CSNK1A1
PMID: 19244247

(153) Binding
Participants: FZD1, LRP6
Compartment: plasma membrane
PMID: 14739301

(154) Binding
Participants: WNT3, FZD1
Compartment: extracellular region
PMID: 10557084

(155) Binding
Participants: WNT9B, LRP6
Compartment: extracellular region
PMID: 20093360

(156) Binding
Participants: RSPO1, KREMEN1
PMID: 17804805

(157) Binding
Participants: ROR2, WNT3
Compartment: extracellular region
PMID: 15388793

(158) Binding
Participants: CSNK1A1, AXIN1
Compartment: cytoplasm
PMID: 11955436

(159) Transport
Inputs: DVL2 [cytoplasm]
Outputs: DVL2 [Nucleus]
PMID: 15720724

(160) Transport
Inputs: AXIN1 [cytoplasm]
Outputs: AXIN1 [plasma membrane]
PMID: 11336703

(161) Binding
Participants: PRKCB, DVL2
Compartment: plasma membrane
PMID: 12958364

(162) Binding
Participants: CTBP2, TCF4
Compartment: Nucleus
PMID: 12711682

(163) Binding
Participants: CTNNB1, LEF1
Compartment: Nucleus
PMID: 9065403, 10085258

(164) Binding
Participants: TCF7L2, CTBP1
Compartment: Nucleus
PMID: 12711682

(165) Binding
Participants: WNT7A, FZD5
Compartment: extracellular region
PMID: 18567805, 18230341

(166) Binding
Participants: MAP2K4, AXIN1
Compartment: cytoplasm
PMID: 15262978

(167) Binding
Participants: LRP5, AXIN1
Compartment: plasma membrane
PMID: 11336703

(168) Binding
Participants: ROR2, WNT3A
Compartment: extracellular region
PMID: 18762249

(169) Binding
Participants: ROR2, WNT4
Compartment: extracellular region
PMID: 15388793

(170) Binding
Participants: WNT4, KL
Compartment: extracellular region
PMID: 17690294

(171) Phosphorylation
Inputs: YES1
Outputs: YES1 {phosphorylated}
Compartment: plasma membrane

(172) Phosphorylation
Inputs: PRKCH
Outputs: PRKCH {phosphorylated}
Compartment: cytoplasm

(173) Phosphorylation
Inputs: DVL2
Outputs: DVL2 {phosphorylated}
Compartment: cytoplasm
Catalysed by: PRKCA
PMID: 12958364

(174) Phosphorylation
Inputs: DVL3
Outputs: DVL3 {phosphorylated}
Compartment: cytoplasm
Catalysed by: CSNK1E
PMID: 17244647

(175) Phosphorylation
Inputs: GSK3B
Outputs: GSK3B {O-phospho-serine at 9}
Compartment: cytoplasm

(176) Phosphorylation
Inputs: ROR2
Outputs: ROR2 {phosphorylated}
Compartment: cytoplasm
Catalysed by: GSK3A
PMID: 17986005

(177) Phosphorylation
Inputs: MAPK8
Outputs: MAPK8 {phosphorylated}
Compartment: cytoplasm

(178) Phosphorylation
Inputs: GSK3B
Outputs: GSK3B {O-phospho-serine at 9}
Compartment: cytoplasm
Catalysed by: ILK
PMID: 16799642

(179) Phosphorylation
Inputs: CTNNB1
Outputs: CTNNB1 {O-phospho-serine at 45}
Compartment: cytoplasm
Catalysed by: CSNK1A1
PMID: 19244247

(180) Phosphorylation
Inputs: PAX2
Outputs: PAX2 {phosphorylated}
Catalysed by: MAPK8
PMID: 11700324

(181) Phosphorylation
Inputs: DVL3
Outputs: DVL3 {phosphorylated}
Compartment: cytoplasm
Catalysed by: MARK2
PMID: 11433294

(182) Phosphorylation
Inputs: DVL3
Outputs: DVL3 {phosphorylated}
Compartment: cytoplasm
Catalysed by: CSNK1D
PMID: 17244647

(183) Phosphorylation
Inputs: CTNNB1
Outputs: CTNNB1 {O-phospho-serine at 45}
Compartment: cytoplasm
Catalysed by: CSNK1A1
PMID: 11955436

(184) Phosphorylation
Inputs: MAPK1
Outputs: MAPK1 {phosphorylated}
Compartment: cytoplasm

(185) Phosphorylation
Inputs: ROR2
Outputs: ROR2 {phosphorylated}
Compartment: cytoplasm

(186) Phosphorylation
Inputs: CTNNB1
Outputs: CTNNB1 {phosphorylated}
Compartment: cytoplasm
Catalysed by: GSK3B
PMID: 11955436, 9233789

(187) Phosphorylation
Inputs: DVL1
Outputs: DVL1 {phosphorylated}
Compartment: Cytosol

(188) Phosphorylation
Inputs: DVL3
Outputs: DVL3 {phosphorylated}
Compartment: cytoplasm

(189) Phosphorylation
Inputs: RPS6KB2
Outputs: RPS6KB2 {O-phospho-threonine at 389}
Compartment: Nucleus

(190) Phosphorylation
Inputs: MAP3K1
Outputs: MAP3K1 {phosphorylated}
Compartment: cytoplasm

(191) Phosphorylation
Inputs: PPP1R1B
Outputs: PPP1R1B {O-phospho-threonine at 34}
Compartment: cytoplasm
Catalysed by: PRKACA
PMID: 19651774

(192) Phosphorylation
Inputs: LEF1
Outputs: LEF1 {O-phospho-serine at 166, O-phospho-threonine at 155}
Compartment: Nucleus
Catalysed by: NLK
PMID: 12556497, 12482967

(193) Phosphorylation
Inputs: DVL2
Outputs: DVL2 {phosphorylated}
Compartment: cytoplasm
Catalysed by: CSNK1E
PMID: 17244647

(194) Phosphorylation
Inputs: SETDB1
Outputs: SETDB1 {O-phospho-threonine at 976}
Compartment: cytoplasm
Catalysed by: NLK
PMID: 17952062

(195) Phosphorylation
Inputs: DVL2
Outputs: DVL2 {phosphorylated}
Compartment: cytoplasm
Catalysed by: CSNK1D
PMID: 17244647

(196) Phosphorylation
Inputs: YWHAB
Outputs: YWHAB {phosphorylated}
Compartment: cytoplasm
Catalysed by: ROR2
PMID: 18615587

(197) Phosphorylation
Inputs: MAP3K7
Outputs: MAP3K7 {phosphorylated}
Compartment: cytoplasm
Catalysed by: MAP3K7
PMID: 14960582, 12482967

(198) Phosphorylation
Inputs: DVL1
Outputs: DVL1 {phosphorylated}
Compartment: cytoplasm

(199) Phosphorylation
Inputs: PRKCQ
Outputs: PRKCQ {phosphorylated}
Compartment: cytoplasm

(200) Phosphorylation
Inputs: MAPK3
Outputs: MAPK3 {phosphorylated}
Compartment: cytoplasm

(201) Phosphorylation
Inputs: CTNNB1
Outputs: CTNNB1 {O-phospho-serine at 37, O-phospho-threonine at 41, O-phospho-serine at 45}
Compartment: cytoplasm

(202) Phosphorylation
Inputs: PRKCD
Outputs: PRKCD {phosphorylated}
Compartment: plasma membrane

(203) Phosphorylation
Inputs: DVL1
Outputs: DVL1 {phosphorylated}
Compartment: cytoplasm
Catalysed by: CSNK1E
PMID: 14966280

(204) Phosphorylation
Inputs: PRKCE
Outputs: PRKCE {phosphorylated}
Compartment: cytoplasm

(205) Phosphorylation
Inputs: DVL2
Outputs: DVL2 {phosphorylated}
Compartment: cytoplasm

(206) Phosphorylation
Inputs: RAF1
Outputs: RAF1 {O-phospho-serine at 338}
Compartment: cytoplasm

(207) Phosphorylation
Inputs: GSK3B
Outputs: GSK3B {O-phospho-serine at 9}
Compartment: cytoplasm
Catalysed by: GCKR
PMID: 16914735

(208) Phosphorylation
Inputs: DVL2
Outputs: DVL2 {phosphorylated}
Compartment: cytoplasm
Catalysed by: PRKCG
PMID: 12958364

(209) Phosphorylation
Inputs: DVL2
Outputs: DVL2 {phosphorylated}
Compartment: cytoplasm
Catalysed by: PRKCB
PMID: 12958364

(210) Phosphorylation
Inputs: DVL3
Outputs: DVL3 {phosphorylated}
Compartment: cytoplasm

(211) Phosphorylation
Inputs: ROR2
Outputs: ROR2 {phosphorylated}
Compartment: cytoplasm
Catalysed by: GSK3B
PMID: 17986005

(212) Phosphorylation
Inputs: PRKCB
Outputs: PRKCB {O-phospho-serine at 660}
Compartment: cytoplasm

(213) Phosphorylation
Inputs: LRP5
Outputs: LRP5 {phosphorylated}
Compartment: plasma membrane

(214) Phosphorylation
Inputs: NLK
Outputs: NLK {phosphorylated}
Compartment: cytoplasm
Catalysed by: NLK
PMID: 12482967

(215) Phosphorylation
Inputs: LRP6
Outputs: LRP6 {O-phospho-threonine at 1479, O-phospho-serine at 1490}
Compartment: cytoplasm
Catalysed by: GSK3A
PMID: 18400942, 17400545, 18606139, 17569865, 19056682, 17698587, 18077588, 17804805

(216) Phosphorylation
Inputs: PRKCA
Outputs: PRKCA {phosphorylated}
Compartment: cytoplasm

(217) Phosphorylation
Inputs: TCF4
Outputs: TCF4 {O-phospho-threonine at 189, O-phospho-threonine at 178}
Compartment: Nucleus
Catalysed by: NLK
PMID: 12556497

(218) Phosphorylation
Inputs: APC
Outputs: APC {O-phospho-serine at 1505, O-phospho-serine at 1503, O-phospho-serine at 1510, O-phospho-serine at 1504, O-phospho-serine at 1507, O-phospho-serine at 1501}
Compartment: cytoplasm
Catalysed by: GSK3B:CSNK1E
Where:
  GSK3B:CSNK1E = complex of GSK3B, CSNK1E
PMID: 15327768

(219) Phosphorylation
Inputs: AKT1
Outputs: AKT1 {O-phospho-serine at 473, O-phospho-threonine at 308}
Compartment: cytoplasm

(220) Phosphorylation
Inputs: JUN
Outputs: JUN {phosphorylated}
Compartment: Nucleus

(221) Phosphorylation
Inputs: SRC
Outputs: SRC {phosphorylated}
Compartment: Cytosol

Members (117): AKT1, APC, ARHGEF4, ARRB1, ARRB2, AXIN1, AXIN2, BCL9, BTRC, CCND1, CDH1, CDH2, CDK6, CHD7, CHRNA7, CSNK1A1, CSNK1D, CSNK1E, CTBP1, CTBP2, CTNNB1, DAAM1, DAB2, DIXDC1, DKK1, DVL1, DVL2, DVL3, FRAT1, FRAT2, FRZB, FZD1, FZD10, FZD2, FZD3, FZD4, FZD5, FZD6, FZD7, FZD8, FZD9, GCKR, GPC3, GSK3A, GSK3B, ILK, JUN, JUP, KL, KREMEN1, LEF1, LRP1, LRP5, LRP6, MAP2K4, MAP3K1, MAP3K4, MAP3K7, MAPK1, MAPK3, MAPK8, MARK2, MESD, NFATC2, NLK, PAX2, PI4K2A, PIN1, PIP5K1B, PPARG, PPP1CA, PPP1R1B, PPP2CA, PRKACA, PRKCA, PRKCB, PRKCD, PRKCE, PRKCG, PRKCH, PRKCQ, RAC1, RAF1, RHOA, ROR1, ROR2, RPS6KB2, RSPO1, RSPO2, RSPO3, RYK, SETDB1, SFRP1, SFRP2, SFRP4, SMAD1, SOX1, SRC, TCF3, TCF4, TCF7L2, WIF1, WNT1, WNT11, WNT2, WNT3, WNT3A, WNT4, WNT5A, WNT5B, WNT6, WNT7A, WNT7B, WNT9A, WNT9B, YES1, YWHAB